A biochemical reaction

[Equation]
(1S)-(2-Amino-1-hydroxyethyl)phosphonate <=> (1R)-(2-Amino-1-hydroxyethyl)phosphonate

[Pathways]
* Phosphonate and phosphinate metabolism (map00440)

The reaction described above: 2-amino-1-hydroxyethylphosphonate racemase
KEGG reaction R13702

[Enzymes]
* 2-amino-1-hydroxyethylphosphonate racemase (EC 5.1.2.8)

[Orthologs]
* 2-amino-1-hydroxyethylphosphonate racemase (pbfF, K29288)
